HUWE1 (HECT, UBA and WWE domain containing 1)
Signalling relations curated in SPIKE. Organism: Homo sapiens.

- Upstream: ATR regulates (effect not stated) HUWE1 by phosphorylation. Stokes et al (Comb Lab) [Stokes 2007, PMID 18077418]
- Upstream: CDKN2A inhibits (-) HUWE1 by physical interaction. ARF !! [Sherr 2006, PMID 16915296]
- Upstream: ATM regulates (effect not stated) HUWE1 by phosphorylation [Matsuoka 2007, PMID 17525332]
- Downstream: HUWE1 activates (+) MYC by ubiquitination [Sherr 2006, PMID 16915296]
- Downstream: HUWE1 inhibits (-) TP53 by ubiquitination [Hollstein 2010, PMID 19918835]
- Interacts with: UBE2E3 (Y2H) [PMID 19549727]; TP53 (Y2H) [PMID 17145710]; MCL1 (IP) [PMID 16213503]; CDKN2A (Y2H) [PMID 15989956, 17145710]